Abcb9 (MGI:MGI:1861729)
Organism: Mus musculus
Type: Gene Ontology causal activity model

Other statements:
- Abcb9 (located in endoplasmic reticulum membrane) [sequence orthology: PMID 11011155]
- Abcb9 (located in lysosome) [sequence orthology: PMID 10748049]